Citric Acid Cycle in Escherichia coli O157:H7 str. EDL933
Subsystem of iZ_1308, a genome-scale metabolic model of Escherichia coli O157:H7 str. EDL933. It holds 14 reactions and 21 genes.

- 2-Demethylmenaquinol 8 + Fumarate => 2-Demethylmenaquinone 8 + Succinate in the cytosol. Fumarate reductase (EC 1.3.99.1), encoded by frdD and frdC and frdB and frdA. MetaNetX MNXR99639.
- ATP + CoA + Succinate <=> ADP + Phosphate + Succinyl-CoA in the cytosol. Succinyl-CoA synthetase (ADP-forming) (EC 6.2.1.5), encoded by sucC and sucD. Rhea 17664, 17663; KEGG R00405; MetaNetX MNXR104635.
- Fumarate + H2O <=> L-Malate in the cytosol. Fumarase (EC 4.2.1.2), encoded by fumA or fumC. Rhea 12463, 12461; KEGG R01082; MetaNetX MNXR99705.
- L-Malate + NAD+ <=> H+ + NADH + Oxaloacetate in the cytosol. Malate dehydrogenase (EC 1.1.1.37, 1.1.1.299), encoded by mdh. Rhea 21432, 21433; KEGG R00342; MetaNetX MNXR101439.
- Acetyl-CoA + H2O + Oxaloacetate => Citrate + CoA + H+ in the cytosol. Citrate synthase (EC 2.3.3.16, 2.3.3.1, 2.3.3.3), encoded by gltA. Rhea 16847, 16846; KEGG R00351; MetaNetX MNXR96920.
- Citrate <=> Cis-Aconitate + H2O in the cytosol. Aconitase (half-reaction A, Citrate hydro-lyase) (EC 4.2.1.3), encoded by acnB or acnA. Rhea 10230, 10229; KEGG R01325; MetaNetX MNXR95386.
- Cis-Aconitate + H2O <=> Isocitrate in the cytosol. Aconitase (half-reaction B, Isocitrate hydro-lyase) (EC 4.2.1.3), encoded by acnB or acnA. Rhea 22145, 22144; KEGG R01900; MetaNetX MNXR95387.
- Isocitrate + NADP+ <=> 2-Oxoglutarate + CO2 + NADPH in the cytosol. Isocitrate dehydrogenase (NADP) (EC 1.1.1.42), encoded by icdA. Rhea 19629, 19630; KEGG R00267; MetaNetX MNXR100781.
- 2-Oxoglutarate + CoA + NAD+ => CO2 + NADH + Succinyl-CoA in the cytosol. 2-Oxogluterate dehydrogenase (EC 1.2.1.52, 2.3.1.61, 1.8.1.4, 1.2.4.2), encoded by lpdA and sucA and sucB. Rhea 27789, 27788; KEGG R08549; MetaNetX MNXR95655.
- Citrate => Acetate + Oxaloacetate in the cytosol. Citrate lyase (EC 4.1.3.6), encoded by (citF and citE and citD) and ybdU. Rhea 10763, 10762; KEGG R00362; MetaNetX MNXR96731.
- L-Malate + O2 <=> Hydrogen peroxide + Oxaloacetate in the cytosol. Malate oxidase (EC 1.1.5.4), no gene assigned. Rhea 10513, 10512; KEGG R00360; MetaNetX MNXR101715.
- L-Malate + Ubiquinone-8 => Oxaloacetate + Ubiquinol-8 in the cytosol. Malate dehydrogenase (ubiquinone 8 as acceptor), encoded by yojH. Rhea 29084, 29086; MetaNetX MNXR101440.
- L-Malate + Menaquinone 8 => Menaquinol 8 + Oxaloacetate in the cytosol. Malate dehydrogenase (menaquinone 8 as acceptor), encoded by yojH. Rhea 29090, 29089; MetaNetX MNXR101441.
- Fumarate + Menaquinol 8 => Menaquinone 8 + Succinate in the cytosol. Fumarate reductase, encoded by frdD and frdC and frdB and frdA. Rhea 29216, 29215; MetaNetX MNXR99637.

Genes: acnB, acnA, lpdA, sucA, sucB, citF, citE, citD, ybdU, gltA, frdD, frdC, frdB, frdA, fumA, fumC, icdA, mdh, yojH, sucC, sucD